D-alanine biosynthesis in Geobacter sulfurreducens (strain ATCC 51573 / DSM 12127 / PCA)

Class: Amino-acid biosynthesis

Sub-pathway: D-alanine from L-alanine
Step 1 of 1: Alanine racemase, gene alr (GSU0606), UniProt Q74FK2, EC 5.1.1.1
  L-alanine = D-alanine [RHEA:20249]
  Cofactors: pyridoxal 5'-phosphate
  Evidence for the pathway: by sequence model
